Relations of Homo sapiens PLCB3 in NCI Pathway Interaction Database, through Pathway Commons
These relations were computed from reaction records, so a cited paper may support only one of the underlying steps.

PLCB3 catalyses a step that follows the step catalysed by PIP5K1A [PMID 164238, 1319997, 1328213, 1333955, 1374290, 1376928 and 96 more]; PIP5K1B [PMID 164238, 1328213, 1333955, 1374290, 1376928, 1599430 and 92 more]; PIP5K1C [PMID 164238, 1328213, 1333955, 1374290, 1376928, 1599430 and 92 more].